# 20S methyltransferase core complex

Organism: Homo sapiens

## Subunits
Methylosome subunit pICln (CLNS1A, UniProt P54105). The interaction with Sm proteins inhibits their assembly on U RNA and interferes with snRNP biogenesis. Inhibits the binding of survival motor neuron protein (SMN) to Sm proteins. May participate in cellular volume control by activation of a swelling-induced chloride conductance pathway
Protein arginine N-methyltransferase 5 (PRMT5, UniProt O14744), EC 2.1.1.-; 2.1.1.125. Arginine methyltransferase that can both catalyze the formation of omega-N monomethylarginine (MMA) and symmetrical dimethylarginine (sDMA), with a preference for the formation of MMA. Specifically mediates the symmetrical dimethylation of arginine residues in the small nuclear ribonucleoproteins Sm D1 (SNRPD1) and Sm D3 (SNRPD3); such methylation being required for the assembly and biogenesis of snRNP core particles. Methylates SUPT5H. Mono- and dimethylates arginine residues of myelin basic protein (MBP) in vitro. Plays a role in the assembly of snRNP core particles. May play a role in cytokine-activated transduction pathways. Negatively regulates cyclin E1 promoter activity and cellular proliferation. May regulate the SUPT5H transcriptional elongation properties. May be part of a pathway that is connected to a chloride current, possibly through cytoskeletal rearrangement. Methylates histone H2A and H4 'Arg-3' during germ cell development. Methylates histone H3 'Arg-8', which may repress transcription. Methylates the Piwi proteins (PIWIL1, PIWIL2 and PIWIL4), methylation of Piwi proteins being required for the interaction with Tudor domain-containing proteins and subsequent localization to the meiotic nuage. Methylates RPS10. Attenuates EGF signaling through the MAPK1/MAPK3 pathway acting at 2 levels. First, monomethylates EGFR; this enhances EGFR 'Tyr-1197' phosphorylation and PTPN6 recruitment, eventually leading to reduced SOS1 phosphorylation. Second, methylates RAF1 and probably BRAF, hence destabilizing these 2 signaling proteins and reducing their catalytic activity. Required for induction of E-selectin and VCAM-1, on the endothelial cells surface at sites of inflammation. Methylates HOXA9. Methylates and regulates SRGAP2 which is involved in cell migration and differentiation.